MNXR121359: reaction in the MetaNetX namespace

Reaction: UDP-N-acetyl-alpha-D-galactosamine + (Rib-ol)-P-Glc-AATGal-PP-undecaprenol = UDP + GalNAc-(Rib-ol)-P-Glc-AATGal-PP-undecaprenol + H(+)
Mass and charge balanced.
EC numbers: 2.4.1

The same reaction in each source database:
- MetaCyc RXN-18044: UDP-N-acetyl-alpha-D-galactosamine + (Rib-ol)-P-Glc-AATGal-PP-undecaprenol => GalNAc-(Rib-ol)-P-Glc-AATGal-PP-undecaprenol + UDP + H+
- ModelSEED rxn42190: UDP-GalNAc + (Rib-ol)-P-Glc-AATGal-PP-undecaprenol = UDP + GalNAc-(Rib-ol)-P-Glc-AATGal-PP-undecaprenol
